Organism: Mollisia scopiformis (Conifer needle endophyte fungus) (Phialocephala scopiformis)

Member: Probable epoxidase scpX, gene scpX, UniProt A0A194XJW1, EC 1.14.-.-
  Location: Membrane; Multi-pass membrane protein
  Function: Probable epoxidase; part of the gene scp cluster that mediates the biosynthesis of a hirsutellone-like compound that has still to be identified.
  Evidence for the pathway: curator inference (PMID:33834778)
Member: Probable pericyclase scpY, gene scpY, UniProt A0A194XJX1, EC 5.-.-.-
  Function: Probable pericyclase; part of the gene scp cluster that mediates the biosynthesis of a hirsutellone-like compound that has still to be identified.
  Evidence for the pathway: curator inference (PMID:33834778)
Member: Probable cyclic ether formation enzyme scpZ, gene scpZ, UniProt A0A194XK05, EC 5.-.-.-
  Location: Membrane; Multi-pass membrane protein
  Function: Probable cyclic ether formation enzyme; part of the gene scp cluster that mediates the biosynthesis of a hirsutellone-like compound that has still to be identified.
  Evidence for the pathway: experimental (PMID:33834778)

Pathway: Mycotoxin biosynthesis in Mollisia scopiformis (Conifer needle endophyte fungus) (Phialocephala scopiformis).
